DISC1-RHOT1 complex
Homo sapiens, CORUM

It is likely that DISC1 directly influences directional mitochondrial movement by complexing with TRAK1 and Miro1 in neurons(PMID:24092329).

Synonyms: DISC1-MIRO1 complex
Functions: mitochondrion localization
Purification: coimmunoprecipitation
Reference: PMID 24092329

Subunits (2):
- DISC1 (DISC1 scaffold protein): Disrupted in schizophrenia 1 protein
- RHOT1 (ras homolog family member T1): Mitochondrial Rho GTPase 1
